Regulatory Roles of the Cytoskeleton at the Base of the Cilia
The Cilium: Cellular Antenna and Central Processing Unit. Jarema J. Malicki, et al. Trends Cell Biol. 2017 Feb;27(2):126-140. PMC5278183, F2

Regulatory Roles of the Cytoskeleton at the Base of the Cilia. (A) Periciliary actin (brown fuzzy lines) is regulated by several pathways, some of which are cell cycle (CC)-dependent. Because BBS proteins have been proposed to form vesicle coats, they may also enhance vesicle access to the cilia base by downregulating actin polymerization. Although this is not indicated in this figure owing to space constraints, many actin polymerization regulators localize to the ciliary base. (B) Actin affects ciliogenesis through at least three distinct mechanisms (brown arrows): (i) regulation of vesicle trafficking to the cilia base; (ii) providing a scaffold to localize ciliogenesis regulators, such as DIDO3/HDAC6; and (iii) through the activation of the YAP/TAZ pathway.

Text mining of the figure suggests these Homo sapiens genes: HDAC6, AURKA, ABLIM1, ABLIM3, RHOA, SRC, LIMK2, TESK1, PLK1, BBS4
